Regulator: KLHL22
Type: protein
Organism: Homo sapiens
Identifier: Q53GT1
Protein name: Kelch-like protein 22

Targets:
KLHL22 up-regulates the activity of Cullin 3-RBX1-Skp1 (complex) by binding. PMID 23455478
KLHL22 down-regulates the activity of PLK1 by binding. PMID 23455478